Pathway figure: Comparison of the Metabolomics of Different Dendrobium Species by UPLC-QTOF-MS
Paper: Comparison of the Metabolomics of Different Dendrobium Species by UPLC-QTOF-MS. Tingting Zhang, et al. Int J Mol Sci. 2023 Dec;24(24). PMC10742841, F2

Caption: Proposed schematic of the mass fragmentation pathways of (A) (compound 195, caryoptosidic acid); (B) (compound 10, naringenin chalcone); (C) (compound 33, mangiferin); (D) (compound 63, N-Oxysophocarpine); (E) (compound 197, 6,7-dihydroxy-4-methyl coumarin); and (F) (compound 134, lusianthridin)
